Ganglioside GT1a alpha(d20:1(4E))
=================================

SwissLipids class SLM:000758590.
Synonyms: N-acetyl-alpha-neuraminosyl-(2->3)-beta-D-galactosyl-(1->3)-[N-acetyl-alpha-neuraminosyl-(2->6)]-N-acetyl-beta-D-galactosaminyl-(1->4)-[N-acetyl-alpha-neuraminosyl-(2->3)]-beta-D-galactosyl-(1->4)-beta-D-glucosyl-(1<->1')-ceramide(d20:1(4E))(3-)
Parent class: Ganglioside GT1a alpha
Formula: C80H131N5O47R
SMILES: [C@@]1(O[C@H]2[C@H]([C@H](O[C@H]([C@@H]2O)O[C@@H]3[C@H](O[C@@H](OC[C@@H]([C@@H](/C=C/CCCCCCCCCCCCCCC)O)NC(=O)*)[C@@H]([C@H]3O)O)CO)CO)O[C@H]4[C@@H]([C@H]([C@@H](O)[C@H](O4)CO[C@]5(O[C@]([C@@H]([C@H](C5)O)NC(C)=O)([C@@H]([C@H](O)CO)O)[H])C([O-])=O)O[C@@H]6O[C@@H]([C@@H]([C@@H]([C@H]6O)O[C@]7(O[C@]([C@@H]([C@H](C7)O)NC(C)=O)([C@@H]([C@@H](CO)O)O)[H])C([O-])=O)O)CO)NC(C)=O)(O[C@]([C@H](NC(=O)C)[C@H](C1)O)([C@@H]([C@H](O)CO)O)[H])C([O-])=O
ChEBI: CHEBI:141729
Lipid structures in the class: 85